enviPath rule aromatic Methyl > primary Alcohol: [#6:1]([H])([H])([H])-[c:4](:[#6,#7,#8,#16;a:5]):[#6,#7,#8,#16;a:6]>>[#8]-[#6:1]([H])([H])-[c:4](:[#6,#7,#8,#16;a:6]):[#6,#7,#8,#16;a:5]

[#6:1]([H])([H])([H])-[c:4](:[#6,#7,#8,#16;a:5]):[#6,#7,#8,#16;a:6]
[$([#6;H2][O;H1]),$([O-][N+](=O)c1ccccc1)]
[#8]-[#6:1]([H])([H])-[c:4](:[#6,#7,#8,#16;a:6]):[#6,#7,#8,#16;a:5]